MDL 75608A
Rattus norvegicus, Comparative Toxicogenomics Database, MeSH C085838

Effects on cell and tissue processes:
- MDL 75608A inhibits the reaction [Phenylephrine results in increased regulation of blood pressure], in Blood Vessels (PMID 7906241)
- MDL 75608A results in decreased regulation of blood pressure, in Blood Vessels (PMID 7906241)
- MDL 75608A results in increased regulation of heart rate, in Heart (PMID 7906241)
